Organism: Homo sapiens
EC: 3.2.1.169
Specific function: Cleaves GlcNAc but not GalNAc from glycopeptides. Can use p-nitrophenyl-beta-GlcNAc as substrate but not p-nitrophenyl-beta-GalNAc or p-nitrophenyl-alpha-GlcNAc. Possesses hyaluronidase activity. Acetylates 'Lys-8' of histone H4 and 'Lys-14' of histone H3 (By similarity).

Reactions
[Protein]-3-O-(N-acetyl-D-glucosaminyl)-L-serine + Water = [protein]-L-serine + N-Acetyl-D-glucosamine (experimental data)
[Protein]-3-O-(N-acetyl-D-glucosaminyl)-L-threonine + Water = [protein]-L-threonine + N-Acetyl-D-glucosamine (experimental data)
Acetyl-CoA+[histone] = Coenzyme A+acetyl-[histone] (experimental data)
[Protein]-3-O-(N-acetyl-D-glucosaminyl)-L-serine + Water = [Protein]-L-serine + N-Acetyl-D-glucosamine (experimental data; R09672)
[Protein]-3-O-(N-acetyl-D-glucosaminyl)-L-threonine + Water = [Protein]-L-threonine + N-Acetyl-D-glucosamine (experimental data; R09673)

Associated metabolites
Water; N-Acetyl-D-glucosamine; Acetyl-CoA; Coenzyme A

Gene Ontology
Biological process: positive regulation of DNA metabolic process; protein targeting to membrane; positive regulation of cell killing; positive regulation of mitochondrial depolarization; dATP metabolic process; glycoprotein catabolic process; necrotic cell death; negative regulation of cardiac muscle adaptation; negative regulation of protein glycosylation; positive regulation of proteolysis; positive regulation of glucose import; positive regulation of growth hormone secretion; positive regulation of protein complex disassembly; positive regulation of insulin secretion; aging; positive regulation of calcium ion transport into cytosol; N-acetylglucosamine metabolic process; response to steroid hormone stimulus
Cellular component: nucleus; cytoplasm
Molecular function: histone acetyltransferase activity; hyalurononglucosaminidase activity

Protein: Bifunctional protein NCOAT (gene MGEA5, UniProt O60502, HMDBP11851, locus 10q24.1-q24.3); also called Meningioma-expressed antigen 5, Nuclear cytoplasmic O-GlcNAcase and acetyltransferase